Uqcrc2: innate immunity interactions
Curated in InnateDB. Organism: Mus musculus.

- Eed interacts with Uqcrc2 (physical association). coimmunoprecipitation, stem cell, embryo, PMID 24457600; affinity chromatography technology, PMID 24457600
- Stat4 interacts with Uqcrc2 (transcriptional regulation; Uqcrc2 dna). chromatin immunoprecipitation array, CD4-positive helper T cell, PMID 19710469